Pathway: hydrogen sulfide biosynthesis
Organism: Shigella boydii serotype 4 (strain Sb227)

Class: Sulfur metabolism

Sub-pathway: sulfite from sulfate
Step 1 of 3: Sulfate adenylyltransferase subunit 2, gene cysD (SBO_2768), UniProt Q31XB4, EC 2.7.7.4
  sulfate + ATP + H(+) = adenosine 5'-phosphosulfate + diphosphate [RHEA:18133]
  Evidence for the pathway: by sequence model
Step 1 of 3: Sulfate adenylyltransferase subunit 1, gene cysN (SBO_2769), UniProt Q31XB3, EC 2.7.7.4
  sulfate + ATP + H(+) = adenosine 5'-phosphosulfate + diphosphate [RHEA:18133]
  Evidence for the pathway: by sequence model
Step 2 of 3: Adenylyl-sulfate kinase, gene cysC (SBO_2770), UniProt Q31XB2, EC 2.7.1.25
  adenosine 5'-phosphosulfate + ATP = 3'-phosphoadenylyl sulfate + ADP + H(+) [RHEA:24152]
  Evidence for the pathway: by sequence model
Step 3 of 3: Phosphoadenosine 5'-phosphosulfate reductase, gene cysH (SBO_2645), UniProt Q31XM6, EC 1.8.4.8
  [thioredoxin]-disulfide + sulfite + adenosine 3',5'-bisphosphate + 2 H(+) = [thioredoxin]-dithiol + 3'-phosphoadenylyl sulfate [RHEA:11724]
  Location: Cytoplasm
  Function: Catalyzes the formation of sulfite from phosphoadenosine 5'-phosphosulfate (PAPS) using thioredoxin as an electron donor.
  Evidence for the pathway: by sequence model

Sub-pathway: hydrogen sulfide from sulfite (NADPH route)
Step 1 of 1: Sulfite reductase [NADPH] hemoprotein beta-component, gene cysI (SBO_2646), UniProt Q31XM5, EC 1.8.1.2
  hydrogen sulfide + 3 NADP(+) + 3 H2O = sulfite + 3 NADPH + 4 H(+) [RHEA:13801]
  Cofactors: siroheme, [4Fe-4S] cluster
  Function: Component of the sulfite reductase complex that catalyzes the 6-electron reduction of sulfite to sulfide. This is one of several activities required for the biosynthesis of L-cysteine from sulfate.
  Evidence for the pathway: by sequence model
Step 1 of 1: Sulfite reductase [NADPH] flavoprotein alpha-component, gene cysJ (SBO_2647), UniProt Q31XM4, EC 1.8.1.2
  hydrogen sulfide + 3 NADP(+) + 3 H2O = sulfite + 3 NADPH + 4 H(+) [RHEA:13801]
  Cofactors: FAD, FMN
  Function: Component of the sulfite reductase complex that catalyzes the 6-electron reduction of sulfite to sulfide. This is one of several activities required for the biosynthesis of L-cysteine from sulfate. The flavoprotein component catalyzes the electron flow from NADPH -> FAD -> FMN to the hemoprotein component.
  Evidence for the pathway: by sequence model
